GCNA
Organism: Homo sapiens
Identifier: Q96QF7
Protein name: Germ cell nuclear acidic protein

Regulation collected from pathway and interaction resources:
Signalling regulators without a cited paper, each activates GCNA: DYRK1B [Wang]

Intercellular roles and location: intracellular